MNXR146792: 2-oxoglutarate dehydrogenase E1 component Citrate cycle (TCA cycle)

Reaction: (R)-lipoamide + 3-carboxy-1-hydroxypropylthiamine diphosphate = 3 H(+) + thiamine diphosphate + S(8)-succinyldihydrolipoamide
Mass and charge balanced.
Compounds:
- (R)-lipoamide (MNXM1024; chebi:83094), C8H15NOS2, charge 0, SMILES NC(=O)CCCC[C@@H]1CCSS1
- 3-carboxy-1-hydroxypropylthiamine diphosphate (MNXM3480; chebi:1463), C16H25N4O10P2S, charge 1, SMILES CC1=NC(N)=C(C[N+]2=C(C(O)CCC(=O)O)SC(CCOP(=O)(O)OP(=O)(O)O)=C2C)C=N1
- H(+) (MNXM1; mnx:PROTON), H, charge 1, SMILES [H+]
- thiamine diphosphate (MNXM256; chebi:58937), C12H16N4O7P2S, charge -2, SMILES CC1=NC(N)=C(C[N+]2=CSC(CCOP(=O)([O-])OP(=O)([O-])[O-])=C2C)C=N1
- S(8)-succinyldihydrolipoamide (MNXM735015; chebi:17432), C12H21NO4S2, charge 0, SMILES NC(=O)CCCCC(S)CCSC(=O)CCC(=O)O
EC numbers: 1.2.4.2 (oxoglutarate dehydrogenase (succinyl-transferring))

The same reaction in each source database:
- BiGG r0620 (2-oxoglutarate dehydrogenase E1 component Citrate cycle (TCA cycle)): Thiamine diphosphate + S-Succinyldihydrolipoamide = Lipoamide C8H15NOS2 + 3-Carboxy-1-hydroxypropyl-ThPP
- VMH 3CARLPDH: lipoamide + 3-Carboxy-1-hydroxypropyl-ThPP => Thiamine diphosphate + S-Succinyldihydrolipoamide
- VMH r0620: lipoamide + 3-Carboxy-1-hydroxypropyl-ThPP => Thiamine diphosphate + S-Succinyldihydrolipoamide
